Cytoscape network analysis of select amino acid/peptide pathways in the large intestinal contents when comparing Probiotic + Rice Bran and Probiotic
Rice Bran and Probiotics Alter the Porcine Large Intestine and Serum Metabolomes for Protection against Human Rotavirus Diarrhea. Nora Jean Nealon, et al. Front Microbiol. 2017;8:653. PMC5399067, F5

Cytoscape network analysis of select amino acid/peptide pathways in the large intestinal contents when comparing Probiotic + Rice Bran and Probiotic. Cytoscape visualization of amino acid/peptide metabolites in LIC metabolic pathways associated with anti-diarrheal activity across Pro+RB and Pro. For each metabolite, node diameter is proportional to the magnitude of the fold difference in Pro+RB compared to Pro. Node color indicates the direction of a metabolite’s fold difference: red indicates metabolites with a higher scaled abundance in Pro+RB (p < 0.05), blue indicates lower abundance in Pro+RB (p < 0.05), pink indicates trending higher in Pro+RB (0.05 < p < 0.10), and light blue indicates trending lower in Pro+RB (0.05 < p < 0.10). Black nodes indicate metabolites with fold differences that were not significantly altered between treatments. The pathway enrichment score is the number in the circle for each pathway.
